MNXR169565: reaction in the MetaNetX namespace

Reaction: (5S)-hydroperoxy-18-hydroxy-(7E,9E,11Z,14Z,16E)-eicosapentaenoate = (5S,6S)-epoxy-18-hydroxy-(7E,9E,11Z,14Z,16E)-eicosapentaenoate + H2O
Mass and charge balanced.
Compounds:
- (5S)-hydroperoxy-18-hydroxy-(7E,9E,11Z,14Z,16E)-eicosapentaenoate (MNXM1371244; chebi:90826), C20H29O5, charge -1, SMILES CCC(O)/C=C/C=C\C/C=C\C/C=C\C=C\[C@H](CCCC(=O)[O-])OO
- (5S,6S)-epoxy-18-hydroxy-(7E,9E,11Z,14Z,16E)-eicosapentaenoate (MNXM163045; chebi:133812), C20H27O4, charge -1, SMILES CCC(O)/C=C/C=C\C/C=C\C=C\C=C\[C@@H]1O[C@H]1CCCC(=O)[O-]
- H2O (WATER; mnx:WATER), H2O, charge 0, SMILES [H]O[H]

The same reaction in each source database:
- Rhea 50844: (5S)-hydroperoxy-18-hydroxy-(7E,9E,11Z,14Z,16E)-eicosapentaenoate = (5S,6S)-epoxy-18-hydroxy-(7E,9E,11Z,14Z,16E)-eicosapentaenoate + H2O
